Drought Stress Stimulates the Terpenoid Backbone and Triterpenoid Biosynthesis Pathway to Promote the Synthesis of Saikosaponin in Bupleurum chinense DC. Roots
Drought Stress Stimulates the Terpenoid Backbone and Triterpenoid Biosynthesis Pathway to Promote the Synthesis of Saikosaponin in Bupleurum chinense DC. Roots. Linlin Yang, et al. Molecules. 2022 Sep;27(17):5470. PMC9457724, F9

The saikosaponin synthesis regulation network under drought stress.
